Hemicellulose (cpd29869) in ModelSEED biochemistry

MetaCyc Hemicelluloses

Formed in:
- 0.144 Galactose + 0.3 D-Mannose + 1.248 Xylose + 0.166 Glucuronate + 0.548 D-Arabinose + 0.166 D-Galacturonate + 3.253 alpha-D-Glucose <=> Hemicellulose (rxn31594)
Consumed in:
- 0.146 Sucrose + 0.111 D-Fructose + 0.067 D-Ribose + 0.055 Galactose + 0.055 D-Mannose + 0.086 UDPgalacturonate + 0.278 alpha-D-Glucose + 2.33 Hemicellulose <=> Carbohydrates (rxn31587)